Automatic matches of the figure's words to Homo sapiens gene names (unchecked): APC, APCS, TLR3, SYK

Caption: Autophagy within antigen donor cells and cross-priming. (A) The process of autophagy within stressed or dying cells has been demonstrated to enhance recruitment of antigen presenting cells (APCs) and phagocytosis. For example, in response to chemotherapy, autophagy within cancer cells favors the release of ATP and enhances the recruitment of cDC and T cells into the tumor micro-environment (Michaud et al., ). In addition, the release of ATP triggers the exposure of “eat-me” signal (e.g., PS) and the release of “come-get-me” signal (e.g., LPC), an essential feature of efficient capture of dying cells by APC (Qu et al., ; Mellen et al., ). Autophagy can also be involved in the release of other “immunogenic proteins” known to support the cross-priming (e.g., HMGB1). The mechanism by which autophagy regulates the release of HMGB1 remain to be determined. (B) Free autophagosome containing antigen – passively released following cell death or actively secreted – may be recognized directly by APC, inducing a signal transduction pathway that leads to increased cross-presentation. One example includes DRibbles-derived antigen cross-priming that is partially dependent of CLEC9A (Li et al., ). These data suggest that autophagosome express the ligand of CLEC9A, which is recognized by APC to enhance cross-priming. (C) Blocking autophagic flux in antigen donor cells – using pharmacological inhibitor or during influenza A infection – favors antigen cross-priming (Uhl et al., ). In this context, it is possible that inhibition of lysosomal fusion serves to protect epitope within the autophagosome of dying cells and facilitates delivery of intact or partially processed antigen to APC. In addition, the capture of intact autophagosome could enhance cytokine production (e.g., type I interferon) and cDC activation.
Paper: Antigen Cross-Priming of Cell-Associated Proteins is Enhanced by Macroautophagy within the Antigen Donor Cell. Pierre-Emmanuel Joubert, et al. Front Immunol. 2012;3:61. PMC3342049, F2
Pathway figure: Autophagy within antigen donor cells and cross-priming
